L-arginine degradation via AST pathway in Yersinia pseudotuberculosis serotype IB (strain PB1/+)

Class: Amino-acid degradation

Sub-pathway: L-glutamate and succinate from L-arginine
Step 1 of 5: Arginine N-succinyltransferase, gene astA (YPTS_2012), UniProt B2K295, EC 2.3.1.109
  succinyl-CoA + L-arginine = N(2)-succinyl-L-arginine + CoA + H(+) [RHEA:15185]
  Function: Catalyzes the transfer of succinyl-CoA to arginine to produce N(2)-succinylarginine.
  Evidence for the pathway: by sequence model
Step 2 of 5: N-succinylarginine dihydrolase, gene astB (YPTS_2014), UniProt B2K297, EC 3.5.3.23
  N(2)-succinyl-L-arginine + 2 H2O + 2 H(+) = N(2)-succinyl-L-ornithine + 2 NH4(+) + CO2 [RHEA:19533]
  Function: Catalyzes the hydrolysis of N(2)-succinylarginine into N(2)-succinylornithine, ammonia and CO(2).
  Evidence for the pathway: by sequence model
Step 4 of 5: N-succinylglutamate 5-semialdehyde dehydrogenase, gene astD (YPTS_2013), UniProt B2K296, EC 1.2.1.71
  N-succinyl-L-glutamate 5-semialdehyde + NAD(+) + H2O = N-succinyl-L-glutamate + NADH + 2 H(+) [RHEA:10812]
  Evidence for the pathway: by sequence model
Step 5 of 5: Succinylglutamate desuccinylase, gene astE (YPTS_2015), UniProt B2K298, EC 3.5.1.96
  N-succinyl-L-glutamate + H2O = L-glutamate + succinate [RHEA:15169]
  Cofactors: Zn(2+)
  Evidence for the pathway: by sequence model
